FAM225B (Homo sapiens): relations recorded in Comparative Toxicogenomics Database

FAM225B is affected by benzo[a]pyrene [PMID 27901495]; dexamethasone [PMID 25047013]; folic acid [PMID 21867686]; leflunomide [PMID 28988120].